# FAD-dependent monooxygenase asL6 (gene ASL6, UniProt A0A2U8U2L0, HMDBP12636); also called Xenovulene A biosynthesis cluster protein L6

Organism: Sarocladium sp. 'schorii'
EC: 1.14.13.-
Specific function: FAD-dependent monooxygenase; part of the gene cluster that mediates the biosynthesis of xenovulene A, an unusual meroterpenoid that has potent inhibitory effects on the human gamma-aminobutyrate A (GABAA) benzodiazepine receptor (PubMed:29773797). The first step of xenovulene A biosynthesis is the biosynthesis of 3-methylorcinaldehyde performed by the non-reducing polyketide synthase aspks1 (PubMed:17912413, PubMed:29773797, PubMed:20552126). The salicylate hydroxylase asL1 then catalyzes the oxidative dearomatization of 3-methylorcinaldehyde to yield a dearomatized hydroxycyclohexadione (PubMed:29773797). The 2-oxoglutarate-dependent dioxygenase asL3 further catalyzes the oxidative ring expansion to provide the first tropolone metabolite (PubMed:29773797). The cytochrome P450 monooxygenase asR2 allows the synthesis of tropolone hemiacetal (PubMed:29773797). In parallel, a previously unrecognised class of terpene cyclase, asR6, produces alpha-humulene from farnesylpyrophosphate (FPP) (PubMed:29773797). The putative Diels-Alderase asR5 probably catalyzes the formation of the tropolone-humulene skeleton by linking humulene and the polyketide moiety (PubMed:29773797). Oxidative-ring contractions catalyzed by asL4 and asL6 then processively remove carbon atoms from the polyketide to yield xenovulene A (PubMed:29773797).
Domains: FAD_binding_3 (PF01494)

## Pathways
terpenoid biosynthesis

## Associated metabolites
Benzodiazepine; Hemiacetal; Tropolone

## Gene Ontology
Biological process: terpenoid biosynthetic process
Cellular component: integral to membrane
Molecular function: FAD binding; oxidoreductase activity

## References
PMID 17912413, PMID 29773797, PMID 9262310, PMID 20552126